# METTL3-METTL14 complex

Organism: Homo sapiens
Source: CORUM
Cell line: HeLa cells
Purification: anti tag coimmunoprecipitation; molecular sieving
Reference: PMID 24316715

The METTL3-METTL14 complex mediates mammalian nuclear RNA N6-adenosine methylation. WTAP, a mammalian splicing factor, can interact with this complex and affect this methylation (see complex-ID 7808). Two-dimensional native SDS PAGE analysis of the co-expressed METTL3 and METTL14 confirmed formation of a complex between these two proteins with a stoichiometry of 1:1.

Subunits (2):
- METTL3 (methyltransferase 3, N6-adenosine-methyltransferase complex catalytic subunit): N(6)-adenosine-methyltransferase catalytic subunit METTL3; 1 copies
- METTL14 (methyltransferase 14, N6-adenosine-methyltransferase non-catalytic subunit): N(6)-adenosine-methyltransferase non-catalytic subunit METTL14; 1 copies

Functions: RNA methylation; nucleus
